Schematic figure of NPY and leptin in local homeostasis of bone remodeling
Neuromodulation of bone: Role of different peptides and their interactions. Xiaoyu Wang, et al. Mol Med Rep. 2021 Jan;23(1):32. PMC7684869, Figure 2

Schematic figure of NPY and leptin in local homeostasis of bone remodeling. NPY is widely distributed in central nervous system, with the highest distribution in the arcuate nucleus. Y1 receptors are mainly expressed in peripheral tissues such as osteoblasts and osteoclast lineage cells, and high levels of Y2 receptors are expressed in the arcuate nucleus of the hypothalamus and hippocampus. NPY from the peripheral and central nervous system is negatively correlated with osteoblast activity and bone mass. The underlying mechanism may be inhibition of the cAMP signaling pathway, followed by phosphorylation of ERK. NPY affects the activities of osteoclasts by inhibiting the response of osteoclasts to RANKL. The Y1 and Y2 NPY receptor subtypes were speculated to share the same downstream pathway, as simultaneous silencing of the two receptor genes did not result in an additional increase in bone mass. Decrease in Y1 receptor expression on the BMSCs is considered to be an important factor linking central and peripheral NPY circuits to bone. Inhibition of bone formation by leptin through central regulation at hypothalamus is the main process in bone metabolism. Leptin can reduce the action potential of serotonergic neurons in the brainstem. Serotonin binds to 5-HT2C receptors expressed on neurons in the ventromedial hypothalamus to regulate bone mass. Leptin acts on the hypothalamus to inhibit the expression of NPY, which subsequently leads to enhanced bone anabolism. Decreased CART expression was reported in the hypothalamus of ob/ob obese leptin-deficient mice, which induces osteoporosis and an increase in bone resorption. Leptin can also activate its receptors in osteoblasts and osteoclasts to inhibit bone resorption and promote bone formation, partly through increasing the amount of osteoprotectin and reducing the secretion of RANKL. 5-HT2CR, 5-hydroxytryptamine 2C receptor; BMSCs, bone marrow stromal cells; CART, cocaine- and amphetamine-regulated transcript; NPY, Neuropeptide Y; OPG, osteoprotegerin; pERK, phosphorylated ERK; RANKL, receptor activator of NF-κB ligand.

Possible Homo sapiens genes, matched automatically to the figure's text: MICE, NPY, ADRB2
